EC 6.3.2.17: tetrahydrofolate synthase (BRENDA) (part 6 of 7)
Reaction: ATP + tetrahydropteroyl-[gamma-Glu]n + L-glutamate = ADP + phosphate + tetrahydropteroyl-[gamma-Glu]n+1

Raz, S.; Stark, M.; Assaraf, Y.G. Folylpoly-gamma-glutamate synthetase A key determinant of folate homeostasis and antifolate resistance in cancer (2016), Drug Resist. Updat., 28, 43-64 .
Organisms: Cricetulus griseus, Escherichia coli, Homo sapiens, Lacticaseibacillus casei, Mus musculus, Rattus norvegicus
Function: physiological function (the capacity of cells to accumulate folates several orders of magnitude above their extracellular concentration is predominantly attributable to the activity of the unique enzyme folylpoly-gamma-glutamate synthetase(FPGS). The enzyme is an ATP-dependent ligase which catalyzes the addition of a polyglutamate tail to reduced folates, one glutamate residue after the other (1-8 additional gluta-mate moieties). FPGS catalyzes the addition of a long polyglutamate chain to folates and antifolates, hence rendering them polyanions which are efficiently retained in the cell and are now bound with enhanced affinity by various folate-dependent enzymes, impact of polyglutamylation on intracellular folate homeostasis, overview. The average length of the polyglutamate tail is dependent upon the intracellular activity level of FPGS, the higher the protein level and activity, the longer the length of the polyglutamate congener which can be found within the cell. Mammalians are devoid of autonomous biosynthesis of folates and hence must obtain them from the diet. Reduced folate cofactors are B9-vitamins which play a key role as donors of one-carbon unitsin the biosynthesis of purine nucleotides, thymidylate and amino acids as well as in a multitude of methylation reactions including DNA, RNA, histone and non-histone proteins, phospholipids, as well as intermediate metabolites. Folate-dependent one-carbon metabolism occurs in several subcellular compartments including the cytoplasm, mitochondria, and nucleus. Since folates are essential for DNA replication, intra-cellular folate cofactors play a central role in cancer biology and inflammatory autoimmune disorders. In the cytosol, folates are crucial for the catalytic activity of the nucleotide biosynthesis enzymes 5-aminoimidazole-4-carboxamide ribonucleotide (AICAR) and glycinamide ribonucleotide transformylase (GARTF) as well as for the remethylation of homocysteine to methionine by the enzyme methionine synthase (MS) and conversion of serine to glycine by serine hydroxymethyltransferase (SHMT) 1. In the nucleus, folates are crucial for the thymidylate biosynthesis enzyme, thymidylate synthase (TS). In mitochondria, folates are required for the biosynthesis of glycine by the enzyme SHMT-2, and for the synthesis of formyl-methionyl tRNA by the mitochondrial enzyme methionyl-tRNA formyltransferase (MTFMT). High FPGS levels, along with low GGH and MRP1 expression, correlate with higher accumulation of reduced folates in colorectal cancer patients administrated with leucovorin (folinic acid, 5-CHO-THF). Posttranscriptional mechanisms are involved in regulating FPGS activity. FPGS activity is correlated with cancer patient outcome) [Homo sapiens]; physiological function (the capacity of cells to accumulate folates several orders of magnitude above their extracellular concentration is predominantly attributable to the activity of the unique enzyme folylpoly-gamma-glutamate synthetase(FPGS). The enzyme is an ATP-dependent ligase which catalyzes the addition of a polyglutamate tail to reduced folates, one glutamate residue after the other (1-8 additional gluta-mate moieties). FPGS catalyzes the addition of a long polyglutamate chain to folates and antifolates, hence rendering them polyanions which are efficiently retained in the cell and are now bound with enhanced affinity by various folate-dependent enzymes, impact of polyglutamylation on intracellular folate homeostasis, overview. The average length of the polyglutamate tail is dependent upon the intracellular activity level of FPGS, the higher the protein level and activity, the longer the length of the polyglutamate congeners, which can be found within the cell. Mammalians are devoid of autonomous biosynthesis of folates and hence must obtain them from the diet. Reduced folate cofactors are B9-vitamins which play a key role as donors of one-carbon units in the biosynthesis of purine nucleotides, thymidylate and amino acids as well as in a multitude of methylation reactions including DNA, RNA, histone and non-histone proteins, phospholipids, as well as intermediate metabolites. Folate-dependent one-carbon metabolism occurs in several subcellular compartments including the cytoplasm, mitochondria, and nucleus. Since folates are essential for DNA replication, intra-cellular folate cofactors play a central role in cancer biology and inflammatory autoimmune disorders. In the cytosol, folates are crucial for the catalytic activity of the nucleotide biosynthesis enzymes 5-aminoimidazole-4-carboxamide ribonucleotide (AICAR) and glycinamide ribonucleotide transformylase (GARTF) as well as for the remethylation of homocysteine to methionine by the enzyme methionine synthase (MS) and conversion of serine to glycine by serine hydroxymethyltransferase (SHMT) 1. In the nucleus, folates are crucial for the thymidylate biosynthesis enzyme, thymidylate synthase (TS). In mitochondria, folates are required for the biosynthesis of glycine by the enzyme SHMT-2, and for the synthesis of formyl-methionyl tRNA by the mitochondrial enzyme methionyl-tRNA formyltransferase (MTFMT). High FPGS levels, along with low GGH and MRP1 expression, correlate with higher accumulation of reduced folates in colorectal cancer patients administrated with leucovorin (folinic acid, 5-CHO-THF). Posttranscriptional mechanisms are involved in regulating FPGS activity. FPGS activity is correlated with cancer patient outcome) [Homo sapiens]
Expression: down-regulated (mechanisms of FPGS downregulation, overview) [Homo sapiens]; down-regulated (mechanisms of FPGSd ownregulation, overview) [Homo sapiens]
Localisation: cytoplasm [Lacticaseibacillus casei, Rattus norvegicus, Homo sapiens]; mitochondrial inner membrane (the mitochondrial isoform is an integral membrane protein) [Homo sapiens]; mitochondrion [Rattus norvegicus, Cricetulus griseus, Mus musculus]; folylpoly-gamma-glutamate synthetase resides in both the cytoplasm and mitochondria [Cricetulus griseus]; folylpoly-gamma-glutamate synthetase resides in both the cytoplasm and mitochondria. The cytosolic fraction contains between 65-75% of total cellular FPGS and the mitochondria 25-35% [Rattus norvegicus, Mus musculus]; human FPGS (hFPGS) has two major isoforms, the short isoform represents a cytosolic enzyme (cFPGS), while the longer isoform contains a mitochondrial leader sequence (MLS) directing FPGS to mitochondria (mFPGS). The cytosolic fraction contains between 65-75% of total cellular FPGS and the mitochondria 25-35% [Homo sapiens]; human FPGS (hFPGS) has two major isoforms, the short isoform represents a cytosolic enzyme (cFPGS), while the longer isoform contains a mitochondrial leader sequence directing FPGS to mitochondria (mFPGS). The cytosolic fraction contains between 65-75% of total cellular FPGS and the mitochondria 25-35% [Homo sapiens]
Source tissue: AML-193 cell [Homo sapiens]; bone marrow [Homo sapiens]; CCRF-CEM cell [Homo sapiens]; CEM cell [Homo sapiens]; CHO cell [Cricetulus griseus]; head and neck squamous carcinoma cell [Homo sapiens]; Hep-G2 cell [Homo sapiens]; HL-60 cell [Homo sapiens]; K-562 cell [Homo sapiens]; liver [Homo sapiens]; MOLT-3 cell [Homo sapiens]; FPGS expression analysis in human tissues, antifolate resistant sublines, overview [Homo sapiens]; NALM-6 cell [Homo sapiens]; peripheral blood mononuclear cell [Homo sapiens]; skeletal muscle [Homo sapiens]
Post-translational modification: posttranscriptional mechanisms are involved in regulating FPGS activity [Homo sapiens]
Variants: C346F (MTXR5 resistant leukemia cells, established by repeated cycles of 24 h-pulse exposures to methotrexate (MTX), harbor a C346F substitution resulting in a 91% loss of their cellular FPGS activity. Kinetic analysis reveals that the mutant protein retains parental affinity toward MTX, while the Km toward L-glutamate increases by 23fold. Substitution of active site residues D335, H338 and R377 results in an over 500fold decrease in the Vmax of the polyglutamylation reaction when compared to the wild-type hcFPGS protein) [Homo sapiens]; C388F (MTXR5 resistant leukemia cells established by repeated cycles of 24 h-pulse exposures to methotrexate (MTX), harbor a C388F substitution resulting in a 91% loss of their cellular FPGS activity. Kinetic analysis reveals that the mutant protein retains parental affinity toward MTX, while the Km toward L-glutamate increases by 23fold. 3D-modeling analysis suggests that C388 is located at the entrance to the active site of this enzyme) [Homo sapiens]; D335A (site-directed mutagenesis, the substitution leads to a catalytically dead FPGS with diminished binding of glutamate, ATP and the antifolate) [Homo sapiens]; H338A (site-directed mutagenesis, the mutation increases the Kmfor glutamic acid by 600fold foldwith negligible residual catalytic activity) [Homo sapiens]; aberrant FPGS preRNA splicing, FPGS preRNA splicing, five sublines, isolated by 24 h-pulse exposure of CCRF-CEM cells to MTX or 7OH-MTX, as well as ALL patients' specimens display aberrant splicing of the FPGS mRNA, comprised of both intron retention and exon skipping. FPGS mutations in antifolate selected tumor cell lines are identified in antifolate-resistant sublines of the human T-ALL cell line CCRF-CEM. The resistant sublines, MTXR5, CEM-p, MTAR1.5, ZD1694 C-9 andMTA C-3, all harboring point mutations in the FPGS open reading frame, are selected with different polyglutamatable (i.e. classical) antifolates using diverse selection methods. These drug-resistant sublines are all crossresistant to classical antifolates (e.g. raltitrexed/ZD1694/tomudex) while retaining sensitivity to non-polyglutamatable antifolates (e.g. plevitrexed/ZD9331/vamidex), compared to their parental counterparts, hence exhibiting a major loss of FPGS activity [Homo sapiens]; aberrant FPGS preRNA splicing, FPGS preRNA splicing, five sublines, isolated by 24 h-pulse exposure of CCRF-CEM cells to MTX or 7OH-MTX, as well as ALL patients' specimens display aberrant splicing of the FPGS mRNA, comprised of both intron retention and exon skipping. FPGS mutations in antifolate selected tumor cell lines are identified in antifolate-resistant sublines of the human T-ALL cell line CCRF-CEM. The resistant sublines, MTXR5, CEM-p, MTAR1.5, ZD1694 C-9 andMTA C-3, all harboring point mutations in the FPGS open reading frame, are selected with different polyglutamatable (i.e. classical) antifolates using diverse selection methods. These drug-resistant sublines are all crossresistant to classical antifolates (e.g. raltitrexed/ZD1694/tomudex) while retaining sensitivity to non-polyglutamatable antifolates (e.g. plevitrexed/ZD9331/vamidex), compared to their parental counterparts, hence exhibiting a majorloss of FPGS activity [Homo sapiens]; FPGS promoter methylation leads to reduced transcription in rats following three months of alcohol consumption. This reduction in FPGS activity results in decreased levels of total as well as polyglutamated folates in different tissues [Rattus norvegicus]; generation of a FPGS-null Chinese hamster ovary (CHO) cell line AUXB1. The cells are isolated as auxotrophs for glycine, adenosine and thymidine. AUXB1 cells are hemizygous for the FPGS gene and harbor a nonsense mutation at position 432 which renders the enzyme catalytically dead. AUXB1 cells are transfected with human FPGS cDNA presenting high FPGS activity [Cricetulus griseus]; R377A D335A (site-directed mutagenesis, the substitution results in a 1500fold increase in the Km for glutamate, and a 20fold decrease in the Kcat) [Homo sapiens]
Cloning: gene FPGS, DNA and amino acid sequence analysis, promoter determination and analysis, overview, recombinnat expression in murine knockout cell line AUXB1 [Homo sapiens]; gene fpgS, DNA and amino acid sequence determination and analysis [Lacticaseibacillus casei]
Names used: cFPGS [Homo sapiens]; DHFS/FPGS [Escherichia coli]; dihydrofolate synthase/folylpolyglutamate synthase [Escherichia coli]; eFPGS [Escherichia coli]; Folylpoly-gamma-glutamate synthetase [Lacticaseibacillus casei, Escherichia coli, Rattus norvegicus, Cricetulus griseus, Mus musculus, Homo sapiens]; FPGS [Lacticaseibacillus casei, Escherichia coli, Rattus norvegicus, Cricetulus griseus, Mus musculus, Homo sapiens]; mFPGS [Homo sapiens]; cf. EC 6.3.2.12 [Escherichia coli]

Yang, C.; Xie, L.Y.; Windle, J.J.; Taylor, S.M.; Moran, R.G. Humanizing mouse folate metabolism conversion of the dual-promoter mouse folylpolyglutamate synthetase gene to the human single-promoter structure (2014), FASEB J., 28, 1998-2008 .
Organisms: Mus musculus
Protein: Fpgs (P48760)
Natural substrates and products: ATP + tetrahydropteroyl-[gamma-Glu]n + L-glutamate -> ADP + phosphate + tetrahydropteroyl-[gamma-Glu]n+1
Cofactors: ATP
Metals and ions: Mg2+ (required)
Function: malfunction (deletion of the mouse P1 promoter through homologous recombination creates a mouse with a humanized fpgs gene structure, despite the loss of the predominant fpgs mRNA species in liver and kidney (representing 95% and 75% of fpgs transcripts in these tissues, respectively), P1-knockout mice develop and reproduce normally. The survival of the mutant mice is explained by increased P2 transcription due to relief of transcriptional interference, by a 3fold more efficient translation of P2-derived than P1-derived transcripts, and by 2fold higher stability of P2-derived FPGS. In combination, all 3 effects reinstate FPGS function, even in liver. Eliminating mouse P1 gives a mouse model that mimicks the human housekeeping pattern of fpgs gene expression. P1-knockout mice have a normal phenotype and only minor changes in folate metabolism, phenotype, P1-knockout mice assume a humanized fpgs expression pattern, detailed overview); physiological function (the folylpoly-gamma-glutamate synthetase (fpgs) gene product determines folate/antifolate intracellular retention and antifolate antitumor activity, and displays a pronounced species difference. The folate cofactors mediate 1-carbon transfer reactions that are essential for all living organisms. In mammals, as circulating folates penetrate the plasma membrane, they are promptly converted into polyglutamate metabolites by folylpoly-gamma-glutamate synthetase (FPGS), a metabolic conversion that promotes intracellular retention of these essential cofactors and their affinity for some folate cofactor-dependent enzymes)
Source tissue: kidney (75% of fpgs transcripts); liver (95% of fpgs transcripts)
Variants: construction of homologous recombination vectors for conditional and complete deletion of the fpgs P1 promoter and the associated exons, conversion of the dual-promoter mouse folylpolyglutamate synthetase gene to the human single-promoter structure. Deletion of the mouse P1 promoter through homologous recombination to study the dual-promoter mouse system and to create a mouse with a humanized fpgs gene structure reveals that despite the loss of the predominant fpgs mRNA species in liver and kidney, P1-knockout mice develop and reproduce normally. The survival of the mutant mice is explained by increased P2 transcription due to relief of transcriptional interference, by a 3fold more efficient translation of P2-derived than P1-derived transcripts, and by 2fold higher stability of P2-derived FPGS. In combination, all 3 effects reinstate FPGS function, even in liver. Eliminating mouse P1 gives a mouse model that mimicks the human housekeeping pattern of fpgs gene expression. Generation of embryonic stem (ES) cells with P1 conditional- or complete-KO fpgs allele, and generation of homozygous P1-knockout mice, Recombinant expression of enzyme constructs in the enzyme-deficient AUXB1 cell from Cricetulus griseus
Cloning: gene fpgs, the mouse uses two promoters: P2, akin to the human promoter, at low levels in most tissues, and P1, an upstream promoter used extensively in liver and kidney. In mice, 2 additional exons (A1a and A1b), 10 kb upstream of the 15 exons homologous to those of the human gene, are used in place of exon 1 when an associated promoter (P1) is activated. The mouse fpgs gene transcribes strongly and predominantly from the P1 promoter in liver and kidney, the 2 major folate storage organs, but its transcription initiates exclusively from the proximal promoter (P2) in all other murine tissues, tumors, and cell lines, indicating liver- and kidney-specific transcription factors for P1 promoter usage. In mouse P2, the behavior and distribution of transcription factor binding sites are very similar to those of the human promoter. Two contiguous HindIII genomic DNA fragments containing the mouse fpgs promoters are cloned previously from a mouse 129/sv bacterial artificial chromosome (BAC) library including the promoter P1 or P2 sequences, respectively, P1 is cloned into the P1-A1aA1b targeting vector for generation of embryonic stem (ES) cells with P1 conditional- or complete-KO fpgs allele. Determination of the stability and translation efficiency of the proteins made from P1 and P2 promoters
Names used: Folylpolyglutamate synthetase; FPGS

Wojtuszkiewicz, A.; Raz, S.; Stark, M.; Assaraf, Y.G.; Jansen, G.; Peters, G.J.; Sonneveld, E.; Kaspers, G.J.; Cloos, J. Folylpolyglutamate synthetase splicing alterations in acute lymphoblastic leukemia are provoked by methotrexate and other chemotherapeutics and mediate chemoresistance (2016), Int. J. Cancer, 138, 1645-1656 .
Organisms: Homo sapiens
Natural substrates and products: ATP + tetrahydropteroyl-[gamma-Glu]n + L-glutamate -> ADP + phosphate + tetrahydropteroyl-[gamma-Glu]n+1
Cofactors: ATP
Metals and ions: Mg2+ (required)
Function: malfunction (a spectrum of FPGS splicing alterations occur in humans, including exon skipping and intron retention, all of which prove to frequently emerge in both pediatric and adult leukemia patient specimens. These splicing alterations result in loss of FPGS function. Pulse-exposure of leukemia cells to antifolates and other chemotherapeutics markedly enhance the prevalence of several FPGS splicing alterations in antifolate-resistant cells, but not in their parental antifolate-sensitive counterparts. An assortment of deleterious FPGS splicing alterations may constitute a mechanism of antifolate resistance in childhood acute lymphoblastic leukemia (ALL)); structural and functional consequences of splicing alterations on FPGS protein, the relationship between FPGS splicing alterations and MTX resistance, overview; physiological function (the cytotoxic activity of various antifolates is largely dependent on the activity of folylpolyglutamate synthetase (FPGS). The latter enzyme catalyzes the addition of multiple glutamate residues (i.e. polyglutamylation) to both folates and antifolates upon their entry into the cell. This unique metabolic conversion dramatically enhances the intracellular retention of antifolates including methotreaxate (MTX) as the polyglutamate forms of antifolates are no longer substrates of various efflux transporters. Polyglutamylation also decreases the Ki of MTX and other antifolates like pemetrexed to their target enzymes including dihydrofolate reductase and thymidylate synthase)
Source tissue: B-lymphocyte; bone marrow cell; CCRF-CEM cell; CEM cell; culture condition:CD34+ cell; leukemia cell; monocyte; peripheral blood cell; T-lymphocyte
pH optimum: 8.8-8.9 (assay at)
Temperature optimum: 37 °C (assay at)
Cloning: gene FPGS, DNA and amino acid sequence determination and analysis of splicing variants, quantitative RT- and real-time-PCR analyses of FPGS enzyme expression and splicing patterns. FPGS splicing alterations are abundant in blasts of acute lymphoblastic leukemia (ALL) patients, overview
Names used: Folylpolyglutamate synthetase; FPGS

Lawrence, S.A.; Titus, S.A.; Ferguson, J.; Heineman, A.L.; Taylor, S.M.; Moran, R.G. Mammalian mitochondrial and cytosolic folylpolyglutamate synthetase maintain the subcellular compartmentalization of folates (2014), J. Biol. Chem., 289, 29386-29396 .
Organisms: Cricetulus griseus
Protein: FPGS (Q924L9) (FPGS (Q924L9): mitochondrial isozyme)
Natural substrates and products: ATP + tetrahydropteroyl-[gamma-Glu]n + L-glutamate -> ADP + phosphate + tetrahydropteroyl-[gamma-Glu]n+1
Cofactors: ATP
Metals and ions: Mg2+ (required)
Function: physiological function (folylpoly-gamma-glutamate synthetase (FPGS) catalyzes the addition of multiple glutamates to tetrahydrofolate derivatives, the enzyme is localized in the cytosol and mitochondria and folylpolyglutamates are synthezised in both compartments. Folylpolyglutamates cannot traverse mitochondrial membranes in either direction. Subcellular isoforms of FPGS are required to establish and maintain subcellular folate compartmentalization and function. Mitochondrial folates are a separate metabolic pool not in equilibrium with cytosol. Roles of cytosolic and mitochondrial FPGS in cell growth and survival, overview); physiological function (folylpoly-gamma-glutamate synthetase (FPGS) catalyzes the addition of multiple glutamates to tetrahydrofolate derivatives, the enzyme is localized in the cytosol and mitochondria, and folylpolyglutamates are synthezised in both compartments. Folylpolyglutamates cannot traverse mitochondrial membranes in either direction. Subcellular isoforms of FPGS are required to establish and maintain subcellular folate compartmentalization and function. Mitochondrial folates are a separate metabolic pool not in equilibrium with cytosol. Mitochondrial FPGS is required because folate polyglutamates are not substrates for transport across the mitochondrial membrane in either direction and that polyglutamation not only traps folates in the cytosol, but also in the mitochondrial matrix. Roles of cytosolic and mitochondrial FPGS in cell growth and survival, overview)
Localisation: cytosol; mitochondrion; two mRNAs for the fpgs gene direct isoforms of FPGS to the cytosol and to mitochondria; two mRNAs for the fpgs gene direct isoforms of FPGS to the cytosol and to mitochondria in mouse and human tissues
Variants: A173S/Q536E (cell line V79 compared to wild-type CHO-K1 cells, also with silent polymorphisms at codons 94 and 187); C to T transition at nucleotide 1294 generating a premature stop at codon 432 in AUXB1 mutant cell line. The M7.2 cell line has superphysiologic levels of FPGS protein in both the mitochondria and cytosol; R139Q (cell line AUXB3)
Cloning: gene FPGS, sequence comparisons, genotyping, sequence of FPGS cDNAs from hamster cells auxotrophic for thymidine, purine, and glycine, FPGS cytosolic isoform expression in CHO, AUXB1, and AUXB1 cells stably transfected with cDNA for fpgs under a viral promoter, the cFPGStet cell line is made by transfecting the fpgs cDNA that produces only cytosolic FPGS protein under doxycycline control, cytosolic folates are observed in both cFPGStet and mFPGStet cells in the presence of doxycyclin; gene FPGS, sequence comparisons, genotyping, sequence of FPGS cDNAs from hamster cells auxotrophic for thymidine, purine, and glycine, FPGS mitochondrial isoform expression in CHO, AUXB1, and AUXB1 cells stably transfected with cDNA for fpgs under a viral promoter. Enzyme expression in the mutant cells can complement the mutants which no longer require supplementation with purines, thymidine, or glycine for survival, the mFPGStet cell line is made by transfecting the fpgs cDNA that produces only mitochondrial FPGS protein under doxycycline control, cytosolic folates are observed in both cFPGStet and mFPGStet cells in the presence of doxycyclin
Names used: Folylpolyglutamate synthetase; FPGS

Hashiguchi, M.; Tanaka, T.; Shimizu, M.; Tsuru, T.; Chiyoda, T.; Miyawaki, K.; Irie, S.; Takeuchi, O.; Hakamata, J.; Mochizuki, M. Sex differences in mRNA expression of reduced folate carrier-1, folypolyformyl glutamate synthase, and gamma-glutamyl hydrolase in a healthy Japanese population (2016), J. Clin. Pharm., 56, 1563-1569 .
Organisms: Homo sapiens
Protein: FPGS (Q05932)
Natural substrates and products: ATP + tetrahydropteroyl-[gamma-Glu]n + L-glutamate -> ADP + phosphate + tetrahydropteroyl-[gamma-Glu]n+1
Cofactors: ATP
Metals and ions: Mg2+ (required)
Function: physiological function (reduced folate carrier-1 (RFC-1), folypolyformyl glutamate synthase (FPGS), and gamma-glutamyl hydrolase (GGH) are important transporters and enzymes that convert methotrexate (MTX) in the body. Significant differences between men and women are observed in RFC-1, FPGS, and GGH mRNA expression in the Japanese population. The mRNA expression of FPGS and GGH is greater in women than that in men, but the expression of RFC-1 is less in the former than the latter. The relationship between genetic polymorphisms and mRNA expression including sex differences might contribute to the variation in the efficacy/toxicity of MTX in patients with rheumatoid arthritis)
Source tissue: quantitative real-time PCR enzyme expression analysis reveals significant differences in sex-specific mRNA expression, detailed overview
Cloning: gene fpgs, determination of genotypes and mRNA expression levels in 190 female and male unrelated healthy Japanese people, quantitative real-time PCR enzyme expression analysis reveals significant differences in sex-specific mRNA expression, detailed overview
Names used: folypolyformyl glutamate synthase; FPGS

Kim, S.E.; Hinoue, T.; Kim, M.S.; Sohn, K.J.; Cho, R.C.; Weisenberger, D.J.; Laird, P.W.; Kim, Y.I. Effects of folylpolyglutamate synthase modulation on global and gene-specific DNA methylation and gene expression in human colon and breast cancer cells (2016), J. Nutr. Biochem., 29, 27-35 .
Organisms: Homo sapiens
Natural substrates and products: ATP + tetrahydropteroyl-[gamma-Glu]n + L-glutamate -> ADP + phosphate + tetrahydropteroyl-[gamma-Glu]n+1
Cofactors: ATP
Metals and ions: Mg2+ (required)
Function: malfunction (FPGS modulation (overexpression or silencing) affects global and promoter CpG DNA methylation and expression of several genes involved in important biological pathways, molecular and cellular functions of genes associated with altered expression and promoter DNA methylation in the FPGS-modulated HCT116 and MDA-MB-435 cells, overview. FPGS-specific altered expression changes are regulated by promoter DNA methylation in MDA-MB-435 cells. In the MDA-MB-435 cells overexpressing FPGS, 41 hypermethylated and downregulated genes are primarily associated with drug metabolism, molecular transport, cell cycle, cell death and cellular assembly and organization, while 54 hypomethylated and upregulated genes are mainly involved in cellular movement, cell-to-cell signaling and interaction, cell death, posttranslational modification and cell signaling. In the FPGS-silenced MDA-MB-435 cells, 30 downregulated and 13 upregulated genes with an inverse association with promoter DNA methylation changes are related to cellular movement and cell cycle. In HCT-116 cells, 24 genes are upregulated in response to FPGS overexpression and downregulated in response to FPGS suppression, and these genes are associated with gene expression, cell-to-cell signaling and interaction, cell morphology, cellular assembly and organization and cell death. Twenty-one genes that are downregulated in response to FPGS overexpression and upregulated in response to FPGS suppression in HCT-116 cells, are involved in cell cycle, cellular compromise, lipid metabolism, small-molecule biochemistry, and vitamin and mineral metabolism); physiological function (folylpolyglutamate synthase (FPGS) plays a critical role in intracellular folate homeostasis. FPGS-induced polyglutamylated folates are better substrates for several enzymes involved in the generation of S-adenosylmethionine, the primary methyl group donor, and hence FPGS modulation may affect DNA methylation. DNA methylation is an important epigenetic determinant in gene expression and aberrant DNA methylation is mechanistically linked cancer development. FPGS-mediated polyglutamylation-induced changes in total intracellular folate concentrations and in contents of polyglutamylated folates play an important role in DNA methylation as polyglutamylated folates are better substrates for methylenetetrahydrofolate reductase and methionine synthase, both of which are involved in the generation of S-adenosyl-L-methione. Role of FPGS modulation in DNA methylation and its associated downstream functional effects, overview)
Source tissue: breast cancer cell; colon cancer cell; HCT-116 cell; MDA-MB-435 cell
Variants: FPGS overexpression and suppression in colon and breast cancers cells, HCT-116 and MDA-MB-435 cell lines, FPGS inhibition is developed by transfecting HCT-116 cells and MDA-MB-435 cells with the antisense FPGS cDNA and the FPGS-targeted small interfering RNA (siRNA), respectively. FPGS overexpression is associated with significantly lower (by 18%) global DNA methylation than controls in HCT-116 cells, but is associated with significantly higher (by 13%) global DNA methylation than controls in MDA-MB-435 cells. FPGS suppression is associated with significantly higher (by 12%) global DNA methylation than controls in HCT-116 cells, but has no effect in MDA-MB-435 cells. In MDA-MB-435 cells, 2239 differentially methylated genes (1161 hypermethylated and 1078 hypomethylated) occur in response to FPGS overexpression and 2024 differentially methylated genes (1150 hypermethylated and 874 hypomethylated) occur in response to FPGS suppression. Differentially methylated genes are involved in molecular transport and cell death in both the FPGS-overexpressed and silenced MDA-MB-435 cells
Cloning: gene FPGS, gene-specific promoter CpG DNA methylation analysis and global DNA methylation analysis, recombinant FPGS overexpression in HCT-116 and MDA-MB-435 cells, quantitative RT-PCR enzyme expression analysis
Names used: Folylpolyglutamate synthase; FPGS

Huang, Z.; Tong, H.F.; Li, Y.; Qian, J.C.; Wang, J.X.; Wang, Z.; Ruan, J.C. Effect of the polymorphism of folylpolyglutamate synthetase on treatment of high-dose methotrexate in pediatric patients with acute lymphocytic leukemia (2016), Med. Sci. Monit., 22, 4967-4973 .
Organisms: Homo sapiens
Natural substrates and products: ATP + tetrahydropteroyl-[gamma-Glu]n + L-glutamate -> ADP + phosphate + tetrahydropteroyl-[gamma-Glu]n+1
Cofactors: ATP
Metals and ions: Mg2+ (required)
Function: malfunction (analysis of the association of folylpolyglutamate synthetase (FPGS) polymorphism with the dynamic plasma concentration of methotrexate (MTX) in pediatric patients with acute lymphocytic leukemia (ALL), overview. FPGS rs1544105 alleles are demonstrated to be an indicator for poor prognosis)
Source tissue: peripheral blood cell
Variants: genotyping of FPGS rs1544105 polymorphism in 57 ALL patients and 31 age and sex-matched children, overall survival is analyzed by Kaplan-Meier method. No differences are observed between patients and controls regarding the distribution frequency of genotype and alleles of rs1544105. Patients carrying AA genotype have a significantly higher plasma concentration of methotrexate after 24 h than those carrying GG or GA (P<0.05) and no differences are found after 44 h. Kaplan-Meier survival analysis shows a longer median survival time in patients with AA than other genotypes with significant difference in overall survival
Cloning: gene FPGS, genotyping of FPGS rs1544105 polymorphism in 57 ALL patients and 31 age and sex-matched children
Application: medicine (FPGS rs1544105 alleles are demonstrated to be an indicator for poor prognosis); pharmacology (polymorphism of FPGS rs1544105 might be used as an effective approach for prediction of the treatment outcome of methotrexate (MTX))
Names used: Folylpolyglutamate synthetase; FPGS